Pathway: protein pupylation
Organism: Rhodococcus erythropolis (strain PR4 / NBRC 100887)

Class: Protein modification

Member: Pup--protein ligase, gene pafA (RER_31710), UniProt C0ZZU4, EC 6.3.1.19
  ATP + [prokaryotic ubiquitin-like protein]-L-glutamate + [protein]-L-lysine = ADP + phosphate + N(6)-([prokaryotic ubiquitin-like protein]-gamma-L-glutamyl)-[protein]-L-lysine.
  Function: Catalyzes the covalent attachment of the prokaryotic ubiquitin-like protein modifier Pup to the proteasomal substrate proteins, thereby targeting them for proteasomal degradation. This tagging system is termed pupylation. The ligation reaction involves the side-chain carboxylate of the C-terminal glutamate of Pup and the side-chain amino group of a substrate lysine.
  Evidence for the pathway: by sequence model
